Phosphatidylglycerophosphatase A (pgpA, b0418, UniProt P18200) (part 1 of 3)

Organism: Escherichia coli K-12 MG1655
EC: 3.1.3.27
Location: Cell inner membrane; Multi-pass membrane protein
General function: Involved in phosphatidylglycerophosphatase activity
Specific function: One of the three phospholipid phosphatases, specifically hydrolyzes phosphatidylglycerophosphate

Reactions:
Phosphatidylglycerophosphate + Water <=> Phosphatidylglycerol + Phosphate + PG(16:0/16:0)
PGP(18:1(11Z)/16:0) + Water => PG(18:1(11Z)/16:0) + Phosphate
PGP(18:0/18:0) + Water => Phosphate + PG(18:0/18:0)
2 PGP(19:iso/14:0(3-OH)) + Water => 2 PG(19:iso/14:0(3-OH)) + Phosphate

Pathways:
phospholipid biosynthesis CL(15:0cyclo/15:0cyclo/15:0cyclo/18:1(9Z)) (PW001064); phospholipid biosynthesis CL(15:0cyclo/15:0cyclo/15:0cyclo/19:0cycv8c) (PW001065); phospholipid biosynthesis CL(15:0cyclo/15:0cyclo/18:1(9Z)/15:0cyclo) (PW001082); phospholipid biosynthesis (CL(10:0(3-OH)/10:0/10:0(3-OH)/10:0)) (PW001899); phospholipid biosynthesis (CL(10:0(3-OH)/12:0(3-OH)/10:0(3-OH)/12:0(3-OH))) (PW001900); phospholipid biosynthesis (CL(10:0(3-OH)/12:0/10:0(3-OH)/12:0)) (PW001901); phospholipid biosynthesis (CL(10:0(3-OH)/15:0cyclo/10:0(3-OH)/15:0cyclo)) (PW001902); phospholipid biosynthesis (CL(10:0(3-OH)/16:0/10:0(3-OH)/16:0)) (PW001904); phospholipid biosynthesis (CL(10:0(3-OH)/16:1(9Z)/10:0(3-OH)/16:1(9Z))) (PW001903); phospholipid biosynthesis (CL(10:0(3-OH)/17:0cycw7c/10:0(3-OH)/17:0cycw7c)) (PW001906); phospholipid biosynthesis (CL(10:0(3-OH)/17:0cycw7c/14:0/14:0)) (PW001907); phospholipid biosynthesis (CL(10:0(3-OH)/19:0cycv8c/10:0(3-OH)/19:0cycv8c)) (PW001908); phospholipid biosynthesis (CL(10:0(3-OH)/19:iso/10:0(3-OH)/19:iso)) (PW001909); phospholipid biosynthesis (CL(10:0/10:0(3-OH)/10:0/10:0(3-OH))) (PW001910); phospholipid biosynthesis (CL(10:0/12:0(3-OH)/10:0/12:0(3-OH))) (PW001911); phospholipid biosynthesis (CL(10:0/17:0cycw7c/14:0/14:0)) (PW001912); phospholipid biosynthesis (CL(12:0(3-OH)/10:0(3-OH)/12:0(3-OH)/10:0(3-OH))) (PW001913); phospholipid biosynthesis (CL(12:0(3-OH)/10:0/12:0(3-OH)/10:0)) (PW001914); phospholipid biosynthesis (CL(12:0(3-OH)/12:0(3-OH)/12:0/12:0)) (PW001915); phospholipid biosynthesis (CL(12:0(3-OH)/14:0(3-OH)/12:0(3-OH)/14:0(3-OH))) (PW001918); phospholipid biosynthesis (CL(12:0(3-OH)/14:0/12:0(3-OH)/14:0)) (PW001919); phospholipid biosynthesis (CL(12:0(3-OH)/15:0/12:0(3-OH)/15:0)) (PW001920); phospholipid biosynthesis (CL(12:0(3-OH)/15:0cyclo/12:0(3-OH)/15:0cyclo)) (PW001921); phospholipid biosynthesis (CL(12:0(3-OH)/17:0cycw7c/12:0(3-OH)/17:0cycw7c)) (PW001922); phospholipid biosynthesis (CL(12:0(3-OH)/18:1(9Z)/12:0(3-OH)/18:1(9Z))) (PW001924); phospholipid biosynthesis (CL(12:0(3-OH)/19:0cycv8c/12:0(3-OH)/19:0cycv8c)) (PW001925); phospholipid biosynthesis (CL(12:0(3-OH)/19:iso/12:0(3-OH)/19:iso)) (PW001926); phospholipid biosynthesis (CL(12:0/10:0(3-OH)/12:0/10:0(3-OH))) (PW001928); phospholipid biosynthesis (CL(12:0/12:0/12:0/12:0)) (PW001930); phospholipid biosynthesis (CL(12:0/14:0(3-OH)/12:0/14:0(3-OH))) (PW001931); phospholipid biosynthesis (CL(12:0/19:iso/12:0/19:iso)) (PW001933); phospholipid biosynthesis (CL(14:0(3-OH)/12:0(3-OH)/14:0(3-OH)/12:0(3-OH))) (PW001934); phospholipid biosynthesis (CL(14:0(3-OH)/12:0/14:0(3-OH)/12:0)) (PW001935); phospholipid biosynthesis (CL(14:0(3-OH)/16:1(9Z)/14:0(3-OH)/16:1(9Z))) (PW001939); phospholipid biosynthesis (CL(14:0(3-OH)/17:0cycw7c/14:0(3-OH)/17:0cycw7c)) (PW001941); phospholipid biosynthesis (CL(14:0/12:0(3-OH)/14:0/12:0(3-OH))) (PW001943); phospholipid biosynthesis (CL(14:0/15:0cyclo/17:0cycw7c/14:0) (PW001030); phospholipid biosynthesis (CL(15:0/10:0(3-OH)/15:0/10:0(3-OH))) (PW001945); phospholipid biosynthesis (CL(15:0/12:0(3-OH)/15:0/12:0(3-OH))) (PW001946); phospholipid biosynthesis (CL(15:0cyclo/10:0(3-OH)/15:0cyclo/10:0(3-OH))) (PW001948); phospholipid biosynthesis (CL(15:0cyclo/15:0cyclo/18:1(9Z)/16:0)) 1442599180 (PW002016); phospholipid biosynthesis (CL(15:0cyclo/15:0cyclo/19:0cycv8c/19:0cycv8c)) (PW001789); phospholipid biosynthesis (CL(15:0cyclo/16:0/19:0cycv8c/15:0cyclo)) (PW001114); phospholipid biosynthesis (CL(16:0/10:0(3-OH)/16:0/10:0(3-OH))) (PW001949); phospholipid biosynthesis (CL(16:0/12:0/12:0/12:0)) 2 (PW001952); phospholipid biosynthesis (CL(16:0/14:0(3-OH)/16:0/14:0(3-OH))) (PW001951); phospholipid biosynthesis (CL(16:0/16:0/16:0/16:0)) (PW002010); phospholipid biosynthesis (CL(16:1(9Z)/10:0/14:0/14:0)) (PW001954); phospholipid biosynthesis (CL(16:1(9Z)/12:0/12:0/12:0)) (PW001955); phospholipid biosynthesis (CL(16:1(9Z)/14:0(3-OH)/16:1(9Z)/14:0(3-OH))) (PW001958); phospholipid biosynthesis (CL(16:1(9Z)/17:0cycw7c/14:0/17:0cycw7c)) (PW001959); phospholipid biosynthesis (CL(16:1(9Z)/18:1(9Z)/16:1(9Z)/14:0)) (PW001759); phospholipid biosynthesis (CL(16:1(9Z)/19:0/16:0/16:0)) (PW001961); phospholipid biosynthesis (CL(16:1(9Z)/19:0/16:1(9Z)/19:0)) (PW001962); phospholipid biosynthesis (CL(16:1(9Z)/19:0cycv8c/16:1(9Z)/19:0cycv8c)) (PW002017); phospholipid biosynthesis (CL(17:0/16:1(9Z)/14:0/14:0)) (PW001963); phospholipid biosynthesis (CL(17:0/16:1(9Z)/16:0/16:0)) (PW001964); phospholipid biosynthesis (CL(17:0cycw7c/10:0(3-OH)/14:0/14:0)) (PW001966); phospholipid biosynthesis (CL(17:0cycw7c/10:0(3-OH)/17:0cycw7c/10:0(3-OH))) (PW001967); phospholipid biosynthesis (CL(17:0cycw7c/10:0/14:0/14:0)) (PW001968); phospholipid biosynthesis (CL(17:0cycw7c/12:0(3-OH)/12:0/12:0)) (PW001969); phospholipid biosynthesis (CL(17:0cycw7c/12:0(3-OH)/17:0cycw7c/12:0(3-OH))) (PW001970); phospholipid biosynthesis (CL(17:0cycw7c/16:1(9Z)/16:1(9Z)/14:0)) (PW001694); phospholipid biosynthesis (CL(17:0cycw7c/16:1(9Z)/17:0cycw7c/16:1(9Z))) (PW001696); phospholipid biosynthesis (CL(17:0cycw7c/16:1(9Z)/17:0cycw7c/17:0cycw7c)) (PW001697); phospholipid biosynthesis (CL(17:0cycw7c/16:1(9Z)/17:0cycw7c/18:1(9Z))) (PW001698); phospholipid biosynthesis (CL(17:0cycw7c/16:1(9Z)/18:1(9Z)/17:0cycw7c)) (PW001700); phospholipid biosynthesis (CL(17:0cycw7c/17:0cycw7c/14:0/15:0cyclo)) (PW001702); phospholipid biosynthesis (CL(17:0cycw7c/17:0cycw7c/14:0/17:0cycw7c)) (PW001705); phospholipid biosynthesis (CL(17:0cycw7c/17:0cycw7c/14:0/19:0cycv8c)) (PW001707); phospholipid biosynthesis (CL(17:0cycw7c/18:1(9Z)/14:0/18:1(9Z))) (PW001712); phospholipid biosynthesis (CL(17:0cycw7c/18:1(9Z)/17:0cycw7c/17:0cycw7c)) (PW001465); phospholipid biosynthesis (CL(17:0cycw7c/18:1(9Z)/17:0cycw7c/18:1(9Z))) (PW001466); phospholipid biosynthesis (CL(17:0cycw7c/18:1(9Z)/18:1(9Z)/14:0)) (PW001473); phospholipid biosynthesis (CL(17:0cycw7c/19:0cycv8c/14:0/14:0)) (PW001475); phospholipid biosynthesis (CL(17:0cycw7c/19:0cycv8c/14:0/17:0cycw7c)) (PW001476); phospholipid biosynthesis (CL(17:0cycw7c/19:0cycv8c/19:0cycv8c/14:0)) (PW001485); phospholipid biosynthesis (CL(17:0cycw7c/19:iso/17:0cycw7c/19:iso)) (PW001973); phospholipid biosynthesis (CL(18:0/10:0/10:0/10:0)) (PW001974); phospholipid biosynthesis (CL(18:0/12:0/12:0/12:0)) (PW001975); phospholipid biosynthesis (CL(18:1(11Z)/10:0/10:0/10:0)) (PW001976); phospholipid biosynthesis (CL(18:1(11Z)/19:0/14:0/14:0)) (PW001979); phospholipid biosynthesis (CL(18:1(11Z)/19:0/18:1(11Z)/19:0)) (PW001980); phospholipid biosynthesis (CL(18:1(11Z)/19:0/19:0/19:0)) (PW001981); phospholipid biosynthesis (CL(18:1(9Z)/12:0(3-OH)/18:1(9Z)/12:0(3-OH))) (PW001982); phospholipid biosynthesis (CL(18:1(9Z)/14:0/14:0/14:0)) (PW001493); phospholipid biosynthesis (CL(18:1(9Z)/14:0/14:0/18:1(9Z))) (PW001494); phospholipid biosynthesis (CL(18:1(9Z)/14:0/17:0cycw7c/14:0)) (PW001498); phospholipid biosynthesis (CL(18:1(9Z)/14:0/18:1(9Z)/14:0)) (PW001500); phospholipid biosynthesis (CL(18:1(9Z)/14:0/19:0cycv8c/14:0)) (PW001502); phospholipid biosynthesis (CL(18:1(9Z)/15:0cyclo/14:0/15:0cyclo) 5) (PW001717); phospholipid biosynthesis (CL(18:1(9Z)/15:0cyclo/14:0/18:1(9Z))) (PW001514); phospholipid biosynthesis (CL(18:1(9Z)/15:0cyclo/16:0/18:1(9Z))) (PW001518); phospholipid biosynthesis (CL(18:1(9Z)/15:0cyclo/16:1(9Z)/18:1(9Z))) (PW001519); phospholipid biosynthesis (CL(18:1(9Z)/15:0cyclo/17:0cycw7c/15:0cyclo)) (PW001527); phospholipid biosynthesis (CL(18:1(9Z)/15:0cyclo/18:1(9Z)/15:0cyclo)) (PW001531); phospholipid biosynthesis (CL(18:1(9Z)/15:0cyclo/18:1(9Z)/16:0)) (PW001532); phospholipid biosynthesis (CL(18:1(9Z)/15:0cyclo/18:1(9Z)/16:1(9Z))) (PW001533); phospholipid biosynthesis (CL(18:1(9Z)/15:0cyclo/18:1(9Z)/18:1(9Z))) (PW001540); phospholipid biosynthesis (CL(18:1(9Z)/15:0cyclo/19:0cycv8c/19:0cycv8c)) (PW001579); phospholipid biosynthesis (CL(18:1(9Z)/16:0/14:0/14:0)) (PW001580); phospholipid biosynthesis (CL(18:1(9Z)/16:0/14:0/16:0)) (PW001581); phospholipid biosynthesis (CL(18:1(9Z)/16:0/14:0/18:1(9Z))) (PW001582); phospholipid biosynthesis (CL(18:1(9Z)/16:0/16:0/17:0cycw7c)) (PW002012); phospholipid biosynthesis (CL(18:1(9Z)/16:0/16:0/19:0cycv8c) 2) (PW001783); phospholipid biosynthesis (CL(18:1(9Z)/16:0/16:0/19:0cycv8c)) (PW001583); phospholipid biosynthesis (CL(18:1(9Z)/16:0/17:0cycw7c/17:0cycw7c)) (PW001585); phospholipid biosynthesis (CL(18:1(9Z)/16:0/17:0cycw7c/18:1(9Z))) (PW001586); phospholipid biosynthesis (CL(18:1(9Z)/16:0/18:1(9Z)/14:0)) (PW001587); phospholipid biosynthesis (CL(18:1(9Z)/16:0/18:1(9Z)/16:0)) (PW001588); phospholipid biosynthesis (CL(18:1(9Z)/16:0/18:1(9Z)/16:1(9Z))) (PW001594); phospholipid biosynthesis (CL(18:1(9Z)/16:0/18:1(9Z)/17:0cycw7c)) (PW001595); phospholipid biosynthesis (CL(18:1(9Z)/16:0/18:1(9Z)/18:1(9Z))) (PW001596); phospholipid biosynthesis (CL(18:1(9Z)/16:0/18:1(9Z)/19:0cycv8c)) (PW001597); phospholipid biosynthesis (CL(18:1(9Z)/16:0/19:0cycv8c/16:0)) (PW001598); phospholipid biosynthesis (CL(18:1(9Z)/16:0/19:0cycv8c/18:1(9Z))) (PW001599); phospholipid biosynthesis (CL(18:1(9Z)/16:0/19:0cycv8c/19:0cycv8c)) (PW001600); phospholipid biosynthesis (CL(18:1(9Z)/16:1(9Z)/14:0/14:0)) (PW001601); phospholipid biosynthesis (CL(18:1(9Z)/16:1(9Z)/14:0/16:1(9Z))) (PW001607); phospholipid biosynthesis (CL(18:1(9Z)/16:1(9Z)/14:0/18:1(9Z))) (PW001608); phospholipid biosynthesis (CL(18:1(9Z)/16:1(9Z)/16:1(9Z)/14:0)) (PW001609); phospholipid biosynthesis (CL(18:1(9Z)/16:1(9Z)/16:1(9Z)/17:0cycw7c)) (PW001610); phospholipid biosynthesis (CL(18:1(9Z)/16:1(9Z)/16:1(9Z)/19:0cycv8c)) (PW001612); phospholipid biosynthesis (CL(18:1(9Z)/16:1(9Z)/17:0cycw7c/16:1(9Z))) (PW001613); phospholipid biosynthesis (CL(18:1(9Z)/16:1(9Z)/17:0cycw7c/17:0cycw7c)) (PW001618); phospholipid biosynthesis (CL(18:1(9Z)/16:1(9Z)/17:0cycw7c/18:1(9Z))) (PW001619); phospholipid biosynthesis (CL(18:1(9Z)/16:1(9Z)/18:1(9Z)/14:0)) (PW001620); phospholipid biosynthesis (CL(18:1(9Z)/16:1(9Z)/18:1(9Z)/16:1(9Z))) (PW001621); phospholipid biosynthesis (CL(18:1(9Z)/16:1(9Z)/18:1(9Z)/18:1(9Z))) (PW001622); phospholipid biosynthesis (CL(18:1(9Z)/16:1(9Z)/18:1(9Z)/19:0cycv8c)) (PW001623); phospholipid biosynthesis (CL(18:1(9Z)/16:1(9Z)/19:0cycv8c/16:1(9Z))) (PW001629); phospholipid biosynthesis (CL(18:1(9Z)/16:1(9Z)/19:0cycv8c/18:1(9Z))) (PW001630); phospholipid biosynthesis (CL(18:1(9Z)/16:1(9Z)/19:0cycv8c/19:0cycv8c)) (PW001632); phospholipid biosynthesis (CL(18:1(9Z)/17:0cycw7c/14:0/18:1(9Z))) (PW001635); phospholipid biosynthesis (CL(18:1(9Z)/17:0cycw7c/17:0cycw7c/18:1(9Z))) (PW001644); phospholipid biosynthesis (CL(18:1(9Z)/17:0cycw7c/18:1(9Z)/14:0)) (PW001646); phospholipid biosynthesis (CL(18:1(9Z)/17:0cycw7c/18:1(9Z)/17:0cycw7c)) (PW001647); phospholipid biosynthesis (CL(18:1(9Z)/18:1(9Z)/14:0/14:0)) (PW001649); phospholipid biosynthesis (CL(18:1(9Z)/18:1(9Z)/14:0/15:0cyclo)) (PW001664); phospholipid biosynthesis (CL(18:1(9Z)/18:1(9Z)/14:0/16:0)) (PW001665); phospholipid biosynthesis (CL(18:1(9Z)/18:1(9Z)/14:0/16:1(9Z))) (PW001666); phospholipid biosynthesis (CL(18:1(9Z)/18:1(9Z)/14:0/17:0cycw7c)) (PW001667); phospholipid biosynthesis (CL(18:1(9Z)/18:1(9Z)/14:0/18:1(9Z))) (PW001668); phospholipid biosynthesis (CL(18:1(9Z)/18:1(9Z)/14:0/19:0cycv8c)) (PW001669); phospholipid biosynthesis (CL(18:1(9Z)/18:1(9Z)/17:0cycw7c/14:0)) (PW001670); phospholipid biosynthesis (CL(18:1(9Z)/18:1(9Z)/17:0cycw7c/16:0)) (PW001672); phospholipid biosynthesis (CL(18:1(9Z)/18:1(9Z)/17:0cycw7c/16:1(9Z))) (PW001673); phospholipid biosynthesis (CL(18:1(9Z)/18:1(9Z)/17:0cycw7c/17:0cycw7c)) (PW001679); phospholipid biosynthesis (CL(18:1(9Z)/18:1(9Z)/17:0cycw7c/18:1(9Z))) (PW001680); phospholipid biosynthesis (CL(18:1(9Z)/18:1(9Z)/17:0cycw7c/19:0cycv8c)) (PW001685); phospholipid biosynthesis (CL(18:1(9Z)/18:1(9Z)/18:1(9Z)/14:0)) (PW001686); phospholipid biosynthesis (CL(18:1(9Z)/18:1(9Z)/18:1(9Z)/17:0cycw7c)) (PW001687); phospholipid biosynthesis (CL(18:1(9Z)/18:1(9Z)/18:1(9Z)/19:0cycv8c)) (PW001026); phospholipid biosynthesis (CL(18:1(9Z)/18:1(9Z)/18:1(9Z)/19:0cycv8c)) 1440195714 (PW001034); phospholipid biosynthesis (CL(18:1(9Z)/18:1(9Z)/18:1(9Z)/19:0cycv8c)) 2 (PW001186); phospholipid biosynthesis (CL(18:1(9Z)/18:1(9Z)/19:0cycv8c/14:0)) (PW001688); phospholipid biosynthesis (CL(18:1(9Z)/18:1(9Z)/19:0cycv8c/15:0cyclo)) (PW001185); phospholipid biosynthesis (CL(18:1(9Z)/18:1(9Z)/19:0cycv8c/16:0)) (PW001194); phospholipid biosynthesis (CL(18:1(9Z)/18:1(9Z)/19:0cycv8c/16:0)) 1442332377 (PW001956); phospholipid biosynthesis (CL(18:1(9Z)/18:1(9Z)/19:0cycv8c/16:1(9Z)) (PW001212); phospholipid biosynthesis (CL(18:1(9Z)/18:1(9Z)/19:0cycv8c/17:0cycw7c)) (PW001210); phospholipid biosynthesis (CL(18:1(9Z)/19:0cycv8c/14:0/14:0)) (PW001211); phospholipid biosynthesis (CL(18:1(9Z)/19:0cycv8c/14:0/18:1(9Z))) (PW001233); phospholipid biosynthesis (CL(18:1(9Z)/19:0cycv8c/14:0/19:0cycv8c)) (PW001234); phospholipid biosynthesis (CL(18:1(9Z)/19:0cycv8c/17:0cycw7c/17:0cycw7c)) (PW001240); phospholipid biosynthesis (CL(18:1(9Z)/19:0cycv8c/17:0cycw7c/18:1(9Z))) (PW001241); phospholipid biosynthesis (CL(18:1(9Z)/19:0cycv8c/18:1(9Z)/14:0)) (PW001244); phospholipid biosynthesis (CL(18:1(9Z)/19:0cycv8c/18:1(9Z)/17:0cycw7c)) (PW001248); phospholipid biosynthesis (CL(18:1(9Z)/19:0cycv8c/19:0cycv8c/14:0)) (PW001249); phospholipid biosynthesis (CL(18:1/18:1/18:1/18:1)) (PW001027); phospholipid biosynthesis (CL(19:0/16:1(9Z)/14:0/14:0)) (PW001983); phospholipid biosynthesis (CL(19:0/16:1(9Z)/16:0/16:0)) (PW001984); phospholipid biosynthesis (CL(19:0/16:1(9Z)/19:0/16:1(9Z))) (PW001985); phospholipid biosynthesis (CL(19:0/18:1(11Z)/14:0/14:0)) (PW001986); phospholipid biosynthesis (CL(19:0/18:1(11Z)/19:0/18:1(11Z))) (PW001987); phospholipid biosynthesis (CL(19:0/18:1(11Z)/19:0/19:0)) (PW001988); phospholipid biosynthesis (CL(19:0cycv8c/10:0(3-OH)/10:0/10:0)) (PW001989); phospholipid biosynthesis (CL(19:0cycv8c/10:0(3-OH)/19:0cycv8c/10:0(3-OH))) (PW001991); phospholipid biosynthesis (CL(19:0cycv8c/12:0(3-OH)/12:0/12:0)) (PW001992); phospholipid biosynthesis (CL(19:0cycv8c/12:0(3-OH)/19:0cycv8c/12:0(3-OH))) (PW001993); phospholipid biosynthesis (CL(19:0cycv8c/15:0cyclo/14:0/15:0cyclo)) (PW001276); phospholipid biosynthesis (CL(19:0cycv8c/15:0cyclo/14:0/19:0cycv8c)) (PW001291); phospholipid biosynthesis (CL(19:0cycv8c/15:0cyclo/17:0cycw7c/17:0cycw7c)) (PW001302); phospholipid biosynthesis (CL(19:0cycv8c/15:0cyclo/19:0cycv8c/14:0)) (PW001309); phospholipid biosynthesis (CL(19:0cycv8c/15:0cyclo/19:0cycv8c/16:0)) (PW001316); phospholipid biosynthesis (CL(19:0cycv8c/16:0/14:0/14:0)) (PW001320); phospholipid biosynthesis (CL(19:0cycv8c/16:0/14:0/16:0)) (PW001321); phospholipid biosynthesis (CL(19:0cycv8c/16:0/16:0/14:0)) (PW001323); phospholipid biosynthesis (CL(19:0cycv8c/16:0/16:0/17:0cycw7c)) (PW001324); phospholipid biosynthesis (CL(19:0cycv8c/16:0/16:1(9Z)/19:0cycv8c)) (PW001326); phospholipid biosynthesis (CL(19:0cycv8c/16:0/17:0cycw7c/16:0)) (PW001331); phospholipid biosynthesis (CL(19:0cycv8c/16:0/17:0cycw7c/19:0cycv8c)) (PW001333); phospholipid biosynthesis (CL(19:0cycv8c/16:0/18:1(9Z)/19:0cycv8c)) (PW001334); phospholipid biosynthesis (CL(19:0cycv8c/16:0/19:0cycv8c/16:1(9Z))) (PW001341); phospholipid biosynthesis (CL(19:0cycv8c/16:0/19:0cycv8c/17:0cycw7c)) (PW001372); phospholipid biosynthesis (CL(19:0cycv8c/16:0/19:0cycv8c/18:1(9Z))) (PW001373); phospholipid biosynthesis (CL(19:0cycv8c/16:1(9Z)/14:0/14:0)) (PW001374); phospholipid biosynthesis (CL(19:0cycv8c/16:1(9Z)/14:0/16:1(9Z))) (PW001375); phospholipid biosynthesis (CL(19:0cycv8c/16:1(9Z)/16:1(9Z)/14:0)) (PW001377); phospholipid biosynthesis (CL(19:0cycv8c/16:1(9Z)/16:1(9Z)/17:0cycw7c)) (PW001383); phospholipid biosynthesis (CL(19:0cycv8c/16:1(9Z)/17:0cycw7c/16:1(9Z))) (PW001384); phospholipid biosynthesis (CL(19:0cycv8c/16:1(9Z)/17:0cycw7c/17:0cycw7c)) (PW001385); phospholipid biosynthesis (CL(19:0cycv8c/16:1(9Z)/17:0cycw7c/19:0cycv8c)) (PW001386); phospholipid biosynthesis (CL(19:0cycv8c/16:1(9Z)/18:1(9Z)/19:0cycv8c)) (PW001387); phospholipid biosynthesis (CL(19:0cycv8c/17:0cycw7c/14:0/14:0)) (PW001397); phospholipid biosynthesis (CL(19:0cycv8c/17:0cycw7c/14:0/17:0cycw7c)) (PW001403); phospholipid biosynthesis (CL(19:0cycv8c/17:0cycw7c/17:0cycw7c/19:0cycv8c)) (PW001406); phospholipid biosynthesis (CL(19:0cycv8c/18:1(9Z)/14:0/18:1(9Z))) (PW001415); phospholipid biosynthesis (CL(19:0cycv8c/18:1(9Z)/17:0cycw7c/17:0cycw7c)) (PW001422); phospholipid biosynthesis (CL(19:0cycv8c/18:1(9Z)/17:0cycw7c/18:1(9Z))) (PW001423); phospholipid biosynthesis (CL(19:0cycv8c/18:1(9Z)/18:1(9Z)/14:0)) (PW001424); phospholipid biosynthesis (CL(19:0cycv8c/18:1(9Z)/18:1(9Z)/17:0cycw7c)) (PW001426); phospholipid biosynthesis (CL(19:0cycv8c/19:0cycv8c/14:0/14:0)) (PW001432); phospholipid biosynthesis (CL(19:0cycv8c/19:0cycv8c/14:0/16:0)) (PW001434); phospholipid biosynthesis (CL(19:0cycv8c/19:0cycv8c/14:0/18:1(9Z))) (PW001438); phospholipid biosynthesis (CL(19:1(9Z)/16:1(9Z)/19:1(9Z)/16:1(9Z))) (PW001995); phospholipid biosynthesis (CL(19:iso/10:0(3-OH)/10:0/10:0)) (PW001996); phospholipid biosynthesis (CL(19:iso/10:0(3-OH)/19:iso/10:0(3-OH))) (PW001997); phospholipid biosynthesis (CL(19:iso/10:0/19:iso/10:0)) (PW001998); phospholipid biosynthesis (CL(19:iso/12:0(3-OH)/12:0/12:0)) (PW001999); phospholipid biosynthesis (CL(19:iso/12:0(3-OH)/19:iso/12:0(3-OH))) (PW002000); phospholipid biosynthesis (CL(19:iso/12:0/19:iso/12:0)) (PW002001); phospholipid biosynthesis (CL(19:iso/14:0(3-OH)/14:0/14:0)) (PW002002); phospholipid biosynthesis (CL(19:iso/14:0(3-OH)/19:iso/14:0(3-OH))) (PW002004); phospholipid biosynthesis (CL(19:iso/14:0/14:0/14:0)) (PW002005); phospholipid biosynthesis (CL(19:iso/14:0/19:iso/14:0)) (PW002006); phospholipid biosynthesis (CL(19:iso/17:0cycw7c/19:0/19:0)) (PW002007); phospholipid biosynthesis (CL(19:iso/19:0cycv8c/19:0/19:0)) (PW002008); phospholipid biosynthesis (CL(19:iso/19:iso/19:iso/19:iso)) (PW002009); phospholipid biosynthesis CL(14:0/15:0cyclo/14:0/17:0cycw7c) (PW001029); phospholipid biosynthesis CL(14:0/16:0/14:0/14:0) (PW001031); phospholipid biosynthesis CL(14:0/16:0/14:0/16:0) (PW001032); phospholipid biosynthesis CL(14:0/16:0/14:0/16:1(9Z)) (PW001871); phospholipid biosynthesis CL(14:0/16:0/14:0/18:1(9Z)) (PW001033); phospholipid biosynthesis CL(14:0/16:0/14:0/19:0cycv8c) (PW001035); phospholipid biosynthesis CL(14:0/16:0/16:1(9Z)/14:0) (PW001036); phospholipid biosynthesis CL(14:0/16:0/18:1(9Z)/14:0) (PW001037); phospholipid biosynthesis CL(14:0/16:0/19:0cycv8c/14:0) (PW001038); phospholipid biosynthesis CL(14:0/16:1(9Z)/14:0/16:1(9Z)) (PW001039); phospholipid biosynthesis CL(14:0/16:1(9Z)/14:0/18:1(9Z)) (PW001040)